Equation: 7,8-dihydroxycoumarin + UDP-alpha-D-glucose = daphnin + UDP + H(+)
Left side:
- 7,8-dihydroxycoumarin: CHEBI:17313; formula C9H6O4, charge 0; SMILES O=c1ccc2ccc(O)c(O)c2o1
- UDP-alpha-D-glucose [UDP-α-D-glucose(2−)]: CHEBI:58885; formula C15H22N2O17P2, charge -2; SMILES O=c1ccn([C@@H]2O[C@H](COP(=O)([O-])OP(=O)([O-])O[C@H]3O[C@H](CO)[C@@H](O)[C@H](O)[C@H]3O)[C@@H](O)[C@H]2O)c(=O)[nH]1
Right side:
- daphnin: CHEBI:17989; formula C15H16O9, charge 0; SMILES O=c1ccc2ccc(O[C@@H]3O[C@H](CO)[C@@H](O)[C@H](O)[C@H]3O)c(O)c2o1
- UDP [UDP(3−)]: CHEBI:58223; formula C9H11N2O12P2, charge -3; SMILES O=c1ccn([C@@H]2O[C@H](COP(=O)([O-])OP(=O)([O-])[O-])[C@@H](O)[C@H]2O)c(=O)[nH]1
- H(+) [hydron]: CHEBI:15378; formula H, charge 1; SMILES [H+]
Reaction SMILES (left to right): O=C1C=CC2=C(O1)C(O)=C(O)C=C2.O=C1C=CN([C@@H]2O[C@H](COP(=O)([O-])OP(=O)([O-])O[C@H]3O[C@H](CO)[C@@H](O)[C@H](O)[C@H]3O)[C@@H](O)[C@H]2O)C(=O)N1>>O=C1C=CC2=C(O1)C(O)=C(O[C@@H]1O[C@H](CO)[C@@H](O)[C@H](O)[C@H]1O)C=C2.O=C1C=CN([C@@H]2O[C@H](COP(=O)([O-])OP(=O)([O-])[O-])[C@@H](O)[C@H]2O)C(=O)N1.[H+]
Status: approved, chemically balanced.

Enzyme classification: EC 2.4.1.104, o-dihydroxycoumarin 7-O-glucosyltransferase
Gene Ontology function: GO:0047208 o-dihydroxycoumarin 7-O-glucosyltransferase activity
Cross-references: MetaCyc 2.4.1.104-RXN; KEGG R03548
Comment: Published in: Ibrahim, R.K. and Boulay, B. Purification and some properties of UDP-glucose:o-hydroxycoumarin 7-O-glucosyltransferase from tobacco cell cultures. Plant Sci. Lett. 18 (1980) 177–184.
Rhea entry RHEA:14325.
